Immune suppression during bacterial infection
Exploring Immune Redox Modulation in Bacterial Infections: Insights into Thioredoxin-Mediated Interactions and Implications for Understanding Host–Pathogen Dynamics. Omer M. A. Dagah, et al. Antioxidants (Basel). 2024 May;13(5). PMC11117976, F8

Mechanisms of immune suppression during bacterial infection. (A) Infection with B. abortus causes the expression of iNOS and production of NO, which suppress the expression of TXNIP within infected macrophages. Since TXNIP is crucial for activating NF-κB, its suppression leads to decreased activity of this critical transcription factor. With NF-κB activity diminished, the production of NO and ROS, both vital for immune defense, is also reduced. (B) Edwardsiella piscicida secretes Trxlp, a protein that mimics the structure of human hTrx1 but is devoid of redox activity. Trxlp binds directly to the IKK complex, which is essential for the activation of the NF-κB signaling pathway. This pathway is pivotal for initiating immune responses such as inflammation and apoptosis. The direct engagement of Trxlp with IKK obstructs the nuclear translocation of NF-κB. Without NF-κB in the nucleus, the transcription of immune response genes is hindered, which in turn reduces inflammation and apoptosis. Trxlp also interacts with Prx enzymes that normally reduce H2O2. This interaction instead leads to a localized accumulation of H2O2. The increase in H2O2, facilitated by Trxlp’s interaction with Prx, suppresses apoptosis signal-regulating kinase 1 (ASK1). ASK1 is involved in activating MAP kinases, key players in stress response pathways including those governing inflammation and cell death. Suppressing ASK1 leads to reduction in the activation of MAP kinases and the production of pro-inflammatory cytokines. This results in a weakened immune response, creating a more favorable environment for bacterial survival. (TXNIP: thioredoxin-interacting protein; NF-κB: nuclear factor kappa-light-chain-enhancer of activated B cells; NO: nitric oxide; ROS: reactive oxygen species; Trxlp: thioredoxin-like protein; hTrx1: human thioredoxin 1; IKK: IκB kinase inhibitor of kappa B; Prx: peroxiredoxin; H2O2: hydrogen peroxide; ASK1: apoptosis signal-regulating kinase 1; MAPKs: mitogen-activated protein kinases)

Candidate Homo sapiens genes, from OCR of the figure and alias matching: CA12, PRX, TXNIP, NLRP3
